Relations of Homo sapiens CSNK1A1L in PhosphoSitePlus, through Pathway Commons

CSNK1A1L controls phosphorylation of NFAT5 [PMID 18411282].